Relations of Homo sapiens SLC30A10 in Comparative Toxicogenomics Database, through Pathway Commons
Pathway Commons computed the links between genes from records about chemicals. Many just mean that two genes share a chemical or a treatment in the cited papers.

SLC30A10 changes the state of ARG1 [PMID 15248756, 18802628, 22926781, 24576911, 26628504, 28860195]; CASP3 [PMID 22926781, 24576911, 26628504, 28860195, 29115570]; CASP9 [PMID 22926781, 24576911, 26628504, 28860195, 29115570]; CXCL8 [PMID 19263519, 22926781, 24576911, 26628504, 28860195]; FOS [PMID 22561169, 22926781, 24576911, 26628504, 28860195]; GUCY1A1 [PMID 22171090, 22926781, 24576911, 26628504, 28860195]; GUCY1B1 [PMID 22171090, 22926781, 24576911, 26628504, 28860195]; HDAC1 [PMID 22926781, 24576911, 26628504, 28860195, 34800614]; HDAC3 [PMID 22926781, 24576911, 26628504, 28860195, 34800614]; IDH3A [PMID 16737955, 22926781, 24576911, 26628504, 28860195]; IDH3G [PMID 16737955, 22926781, 24576911, 26628504, 28860195]; IL6 [PMID 19263519, 22926781, 24576911, 26628504, 28860195]; INS [PMID 22926781, 24576911, 26628504, 28860195, 31555879]; ITIH1 [PMID 16768462, 22926781, 24576911, 26628504, 28860195]; ITIH2 [PMID 16768462, 22926781, 24576911, 26628504, 28860195]; JUN [PMID 22561169, 22926781, 24576911, 26628504, 28860195]; PARP1 [PMID 22926781, 24576911, 26628504, 28860195, 29115570]; PRKCD [PMID 22926781, 24576911, 26628504, 28860195]; PRL [PMID 6197504, 22926781, 24576911, 26628504, 28860195]; PRLR [PMID 6197504, 22926781, 24576911, 26628504, 28860195]; PTK2 [PMID 11933051, 21985864, 22427945, 22841634, 22926781, 24576911 and 5 more]; SLC1A2 [PMID 22926781, 24576911, 26628504, 28860195, 34800614]; SNCA [PMID 22926781, 24576911, 25416158, 26628504, 28860195]; TAB1 [PMID 16879102, 22926781, 24576911, 26628504, 28860195]; TF [PMID 8782865, 18546093, 22926781, 24576911, 26628504, 28860195].
SLC30A10 changes the state of TNF [PMID 22926781, 24576911, 26628504, 28860195, 34310962]; TNFAIP6 [PMID 16768462, 22926781, 24576911, 26628504, 28860195]; YY1 [PMID 22926781, 24576911, 26628504, 28860195, 34800614].
SLC30A10 controls production of Manganese [PMID 22926781, 26628504].
SLC30A10 has its expression controlled by ATF4 [PMID 28688763]; HR [PMID 22466564]; HRAS [PMID 18829283]; IL6; NCOA2 [PMID 25279795]; NCOA3 [PMID 25279795]; NOG [PMID 27188386]; PPARA [PMID 19710929]; PPARD [PMID 16197558]; PPARG [PMID 16197558]; RELA [PMID 20206692]; RXRA; VDR.
SLC30A10 has its state changed by CD247 [PMID 24792400, 27107558]; CD28 [PMID 24792400, 27107558]; CD3D [PMID 24792400, 27107558]; CD3E [PMID 24792400, 27107558]; CD3G [PMID 24792400, 27107558]; CYP27B1 [PMID 16494812, 21542014, 26704532, 27107558]; FGF23 [PMID 15264182, 15917335, 16020653, 27107558]; GC [PMID 6894152, 27107558]; PTH [PMID 15891005, 27107558].
SLC30A10 is affected by 17beta-estradiol [PMID 20106945, 21632981]; 2,3,7,8-tetrachlorodibenzodioxine [PMID 19770486, 21632981, 21998131, 26290441, 28213091]; 24,25-Dihydroxyvitamin D [PMID 17997857]; 3-oxo-5beta-cholanic acid [PMID 15708356, 21291553]; 9-cis-retinoic acid [PMID 16936639]; Falecalcitriol [PMID 16059639]; GW 501516 [PMID 16197558]; LY294002 [PMID 18829283]; N-methyl-4-phenylpyridinium [PMID 28688763]; Resveratrol [PMID 23557933]; U0126 [PMID 15331595]; Vitamin D metabolite [PMID 16280049]; Zinc deficiency [PMID 18356318]; aflatoxin B1 [PMID 20106945, 21632981, 21641981, 22100608, 27153756]; alfacalcidol [PMID 17997857, 19581390]; all-trans-retinoic acid [PMID 23724009]; aristolochic acid A [PMID 33212167]; azathioprine [PMID 22623647]; benzo[a]pyrene [PMID 19770486, 20106945, 21632981, 22316170, 26238291, 27901495 and 1 more]; beta-naphthoflavone [PMID 31588062]; bisphenol A [PMID 30903817, 32145629]; calcidiol [PMID 17997857, 21291553]; calcitriol [PMID 15992766, 16280049, 16365879, 17997857, 20206692, 21291553 and 3 more]; ciglitazone [PMID 16197558]; copper(II) sulfate [PMID 19549813].
SLC30A10 is affected by cyclosporin A [PMID 19770486, 20106945, 25562108, 27989131]; daunorubicin [PMID 25257666]; dorsomorphin [PMID 27188386]; doxorubicin [PMID 25257666]; ethylenediaminetetraacetic acid [PMID 22341971, 22926781]; idarubicin [PMID 25257666]; isotretinoin [PMID 20436886]; kaempferol [PMID 26366751]; ketoconazole [PMID 16280049]; lacidipine [PMID 25257666]; lithocholic acid [PMID 21543282, 22466564, 27871908]; manidipine [PMID 25257666]; okadaic acid [PMID 16059639]; paracetamol [PMID 29067470]; phenylmercury acetate [PMID 26272509, 27188386]; pirinixic acid [PMID 19710929]; pyridaben [PMID 20143881]; quercetin [PMID 21632981, 26366751]; quinolin-8-ol [PMID 21632981]; rifampicin [PMID 27199754]; rotenone [PMID 20143881]; sodium arsenite [PMID 29301061, 37682722]; trichostatin A [PMID 22466564, 24935251, 26272509, 27188386]; tunicamycin [PMID 28688763]; vorinostat [PMID 26272509, 27188386].
SLC30A10 is in a complex with RXRA; VDR.